# clpB

Organism: Escherichia coli K-12 MG1655
Source: RegulonDB 14.5
Location: 2731600-2734173, reverse strand
Promoter sequences: the transcription start is the capital letter

Genes in order:
1. clpB (b2592): protein disaggregase|ClpB80

Transcription units:
- clpB, from promoter clpBp2 (sigma32), start -32 from clpB, sequence ttttcacattaatctggtcaataaccttgaataattgagggatgacctcatttaatctccAgtagcaactttgatccgtta; ends at a mapped terminator. Weak evidence, PMID 1906060, 2066329, 19656291, 32385082.
- clpB, from promoter clpBp (sigma70), start -32 from clpB, sequence ttttcacattaatctggtcaataaccttgaataattgagggatgacctcatttaatctccAgtagcaactttgatccgtta; ends at a mapped terminator. Weak evidence, PMID 1906060, 2066329, 19656291, 32385082.
